GEMIN2: pathway-derived functional interactions
Reactome functional interaction network. Organism: Homo sapiens.

GEMIN2 is acted on by [activation] AAAS, NDC1, NUP107, NUP133, NUP153, NUP155, NUP160, NUP188, NUP205, NUP210, NUP214, NUP35, NUP37, NUP42, NUP43, NUP50, NUP54, NUP58, NUP62, NUP85, NUP88, NUP93, NUP98, POM121, POM121C, RAE1, RANBP2, SEC13, SEH1L, TPR.
GEMIN2 is acted on by [catalysis] CLNS1A, PRMT5, TGS1, WDR77.
GEMIN2 is functionally linked, without direction, to [same complex, shared input] SNRPB, SNRPD1, SNRPD2, SNRPD3, SNRPE, SNRPF, SNRPG, SNUPN.
GEMIN2 is functionally linked, without direction, to [same complex] DDX20, GEMIN4, GEMIN5, GEMIN6, GEMIN7, GEMIN8, SMN1.